phomenoic acid biosynthetic gene cluster (FunBGCs FBGC00311)

Organism: Leptosphaeria maculans JN3
Core enzymes: HR-PKS

Genes, in cluster order
- C6TF (LEMA_P002650.1; CBY01478.1): transcription factor C6TF
- PKS2 (LEMA_P002660.1; CBY01479.1): polyketide synthase PKS2
- P450 (LEMA_P002670.1; CBY01480.1): cytochrome P450 monooxygenase P450
- YogA (LEMA_P002680.1; CBY01481.1): medium-chain dehydrogenase/reductase YogA
- RTA1 (LEMA_P002690.1; CBY01482.1): transporter RTA1

References: PMID 23396262, doi:10.1016/j.fgb.2013.01.008